(2E,6E)-farnesyl diphosphate = african-3-ene + diphosphate
Rhea reaction RHEA:66648

Left side:
- (2E,6E)-farnesyl diphosphate [2-trans,6-trans-farnesyl diphosphate(3−)]: CHEBI:175763; formula C15H25O7P2, charge -3; SMILES CC(C)=CCC/C(C)=C/CC/C(C)=C/COP(=O)([O-])OP(=O)([O-])[O-]
Right side:
- african-3-ene: CHEBI:167380; formula C15H24, charge 0; SMILES CC1=CC[C@@H]2[C@@H]1CC(C)(C)C[C@H]1C[C@]12C
- diphosphate [diphosphate(3−)]: CHEBI:33019; formula HO7P2, charge -3; SMILES O=P([O-])([O-])OP(=O)([O-])O
Reaction SMILES (left to right): CC(C)=CCC/C(C)=C/CC/C(C)=C/COP(=O)([O-])OP(=O)([O-])[O-]>>[H][C@@]12CC=C(C)[C@@]1([H])CC(C)(C)C[C@H]1C[C@]12C.O=P([O-])([O-])OP(=O)([O-])O
Status: approved, chemically balanced.

Enzymes curated in Swiss-Prot (1 proteins, 1 organisms):
- Trichoderma atroviride (Hypocrea atroviridis): tatc6, Terpene cyclase 6 (A0A5S9I252; physiological direction left-to-right; experimental; PMID:31418991)

Literature: PMID:31418991
